deoxynivalenol (part 1 of 3)
Homo sapiens, Comparative Toxicogenomics Database, MeSH C007262

Deoxynivalenol results in increased expression of protein:
- ABCF2, ABLIM1, ACOT9, ATAD2, ATAD3B, ATL2, ATXN2L, AURKA, BAZ1B, BCAS2, BMS1, BOP1, BUB3, BYSL, CHLSN, CASK, CCDC137, CCDC86, CDC5L, CDV3, CEMIP2, CERS2, CHERP, CHORDC1, CHTOP, CSDE1, DCAF13, DDRGK1, DDX17, DDX18, DDX21, DDX24, DDX27, DDX42, DDX46, DDX5, DDX50, DDX54, DDX56, DHX33, DHX37, DIABLO, DIMT1, DKC1, DNAJC7, DNTTIP2, EBNA1BP2, EDF1, EEA1, EIF1, EIF3A, EIF3B, EIF3D, EIF3E, EIF3F, EIF3I, EIF3J, EIF4A3, EIF4G1, EIF4G2, EIF5B, EIF6, EMG1, EPHA2, ESF1, EXOSC1, EXOSC10, EXOSC2, EXOSC4, EXOSC7, FASTKD2, FBL, FNDC3B, FTSJ3, FUBP1, FUS, GATAD2A, GDF15, GLS, GNL2, GNL3, GRWD1, GTPBP10, GTPBP4, GUF1, H1-0, H1-10, H1-4, H3-7, HDAC2, HEATR1, HELLS, HMOX2, HNRNPF, HNRNPH1, HNRNPUL1, ICAM1, ILF3, INTS11, JPT1, KPNA4, KRR1, KTN1, LAD1, LARP4, LIN28B, LLPH, LRRC59, LSM3, LUC7L, LUC7L3, LYAR, MACROH2A1, MKI67, MRM1, MRPL12, MRPL28, MRTO4, MTA1, MTA2, MTREX, MYBBP1A, NUCLEOLIN, NCOA5, NGDN, NHP2, NIFK, NKRF, NLE1, NLN, NOC2L, NOC3L, NOL10, NOL11, NOL7, NOLC1, NONO, NOP14, NOP16, NOP2, NOP56, NOP58, NPM1, NPM3, NSA2, NSUN5, NUDC, NUFIP2, NUP107, NUP214 (PMID 39638853)
- NUP35, NUP98, PA2G4, PABPC1, PAF1, PAK1IP1, PAM16, PDCD5, PDCD6, PDE12, PES1, PKP3, PLIN2, PNN, PNO1, POLDIP3, POLR1C, POLR1E, POLR1G, POLR2E, PPAN, PRKAR2A, PRMT1, PRPF3, PRPF4, PRPF40A, PRP4K, PRRC2A, PSME3, PSPC1, PTP4A1, PTPN1, PUM3, PUS1, PVR, RACK1, RAE1, RBM17, RBM25, RBM28, RBM34, RBM4, RCC1, RDH14, REXO4, RHOB, RIOX1, RIOX2, RPF1, RPF2, RPL10A, RPL11, RPL12, RPL13, RPL13A, RPL14, RPL15, RPL17, RPL18, RPL18A, RPL19, RPL21, RPL23, RPL24, RPL27, RPL28, RPL29, RPL3, RPL30, RPL31, RPL35, RPL35A, RPL5, RPL6, RPL7, RPL7A, RPL7L1, RPL8, RPS12, RPS14, RPS16, RPS24, RPS28, RPS3A, RPS4X, RPS5, RPS6, RPS8, RRP1, RRP12, RRP1B, RRP8, RRP9, RRS1, RSL1D1, RSL24D1, RTN4, SART1, SCFD1, SF1, SF3A2, SFPQ, SLC4A7, SLTM, SMARCA4, SMARCC1, SMARCD1, SMARCE1, SMCHD1, SNU13, SON, SQSTM1, SRSF1, SRSF11, SRSF2, SRSF7, STOM, STRAP, SUMO2, SURF6, TBL3, TIMM9, TMPO, TMX3, TOE1, TOP1, TPM4, TPT1, TPX2, TRIM28, TRMT1L, TRMT6, TRMT61A, UFSP2, USP36, USP7, UTP14A, UTP15, UTP18, UTP20, UTP4, WDR12, WDR3, WDR36, WDR43, WDR46, WDR74, WDR75, YBX1, YBX3 (PMID 39638853)
- ZFR, ZRANB2 (PMID 39638853)
- DSC1, ELK1, FOSL2, HINFP, IL36G, JUN, JUND, KRT18, LCN1, NFYA, RAB18, RALY, TBP, WWTR1 (PMID 33890134)
- ACSL4, GSS, NNMT (PMID 39983889)
- CAT, PTGS2, RELA (PMID 20347963)
- CXCL8, IL1B, IL6 (PMID 16364386)
- HMOX1, OGG1, XRCC1 (PMID 24355168)
- BAX, CASP3 (PMID 17166419)
- CASP9, CYCS (PMID 22269384)
- EP300, KAT2B (PMID 30286430)
- ATF3 (PMID 19360757)
- CDKN1A (PMID 18006205)
- CYP2E1 (PMID 39147090)
- DUSP1 (PMID 20708668)
- EGR1 (PMID 17707346)

Deoxynivalenol results in increased expression of mRNA:
- ABRAXAS2, AFG2B, AGFG1, AKAP8L, ALKBH1, ANKRD13C, ANLN, ARK2N, ASCC3, ATG14, ATG4B, BCL6, BEND7, BMP2, BUB1B, BUB3, CBLL1, CCDC112, CDAN1, CDK1, CDKN3, CENPW, CHKA, CHORDC1, CKAP2, CKAP5, CKS1B, CPSF2, CREB5, CWF19L2, DDB2, DDX39A, DDX52, DNTTIP2, ECT2, EID2, EIF2B4, ETNK1, SACK1D, FASTKD2, FBXO22, FBXO28, GDF5, GKAP1, GPKOW, H1-0, H1-10, H1-2, H2BC5, HAUS2, HLX, HYLS1, IRF2BP2, IST1, KHDC4, KHDRBS3, KIF11, KIF2C, MDM2, METTL14, MKI67, MRPL39, MRPS18B, MRPS22, MRPS31, MSX2, MTREX, NAMPT, NDC80, NEDD4L, NUFIP1, NUSAP1, OGA, OIP5, OSER1, PDE12, PDSS2, PHAX, PHLDA1, PHLDA3, PLIN2, PLRG1, PPM1D, PPP2CA, PRC1, PRPF38B, PSMD12, PSPC1, PSTPIP2, RAE1, RBBP6, RBM12, RCOR1, RGCC, RICTOR, RNF111, RPP30, RRM2B, RUVBL2, SCLT1, SF3A1, SHCBP1, SLC4A1AP, SLC4A7, SNW1, SPAG5, SQSTM1, SRFBP1, STRBP, TP53INP1, TTK, UBE2C, UPF2, UPF3B, UTP3, WBP4, WDR20, WDR74, WRAP53, ZBTB11, ZBTB18, ZBTB21, ZBTB33, ZCCHC4, ZNF777 (PMID 31863870)
- ATF1, ATF2, BAG3, BBC3, BCL10, BCL2L13, BCLAF1, BNIP1, CASP8, CCL2, CCL3, CCL4, CD55, CD69, CX3CL1, CXCR4, CYCS, DDIT3, IL4, JUND, MDM4, NFKB2, NFKBIB, NR1D1, PMAIP1, PTEN, RELA, RELB, SOX4, TRAF1, TRAF6, TRMT13, USP15 (PMID 22846391)
- CCL20, CCL5, CCR4, CSF3, CXCL11, CXCL2, CXCL5, EGF, FOXP3, IL12A, IL15, KITLG, PDCD1, SPP1, TNF (PMID 27757495)
- BACH2, CREBBP, DNAJC1, EVI2A, EXOSC2, MAFF, MRPS30, MYC, NOLC1, RHOH, RORA, RSL1D1, USP30 (PMID 24247028)
- CACNA1D, DUSP8, ENGASE, NPFFR2, NUDCD1, SOX5, SPRR3, VAMP4 (PMID 23792671)
- BECN1, CCNB1, HIF1A, MAP1LC3B, NFE2L2, PARP1, SIRT1 (PMID 34677630)
- CYP11B1, CYP11B2, CYP17A1, CYP1A1, CYP21A2, HSD3B2 (PMID 22982764)
- ASCL2, HOXA7, KMT2A, RBBP5, WDR5 (PMID 19438726)
- CAT, HNF4A, NFKB1, SOD2 (PMID 35314294)
- CCNG2, CDKN1A, FOXO3, GADD45A (PMID 30169763)
- ASCL4, GSS, TFRC (PMID 37419272)
- BAK1, IFNG, MAPK14 (PMID 20702593)
- CASP3, CASP9, TP53 (PMID 30668976)
- CCN2, PGR, TFF1 (PMID 35588983)
- CLDN1, CLDN3, TJP1 (PMID 24568843)
- CXCL8, IL1B, IL6 (PMID 16364386)
- FOSB, FOSL2, JUNB (PMID 33309878)
- HMOX1, OGG1, XRCC1 (PMID 24355168)
- NR4A3, SMOX, ZEB2 (PMID 26763390)
- ACSL4, NNMT (PMID 39983889)
- ALDOB, HNF4A (PMID 28865950)
- BAX, BCL2 (PMID 22269384)
- CLDN4, OCLN (PMID 20362602)
- EGR1, PPARG (PMID 18485432)
- FOS, JUN (PMID 19360757)
- MUC5AC, MUC5B (PMID 24496642)
- RAG1, RAG2 (PMID 38549690)
- ALB (PMID 28935499)
- ATF3 (PMID 19101521)
- ATF6 (PMID 20682335)
- CXCL1 (PMID 22003189)
- CYP2E1 (PMID 39147090)
- DUSP1 (PMID 20708668)
- ZBED8 (PMID 24356939)
- NOS2 (PMID 25766886)
- PTGS2 (PMID 20633634)

Deoxynivalenol results in decreased expression of protein:
- A2M, AARS1, AASS, ABAT, ABCB6, ABCC2, ACAA1, ACADSB, ACLY, ACOT1, ACSF2, ACSL5, ACSS1, ACSS2, ADAM10, AFP, AGRN, AGT, AGXT, AHNAK, AHSG, ALDH1A1, ALDH2, ALDH6A1, ALDH7A1, ALDOA, ALDOC, AMBP, ANPEP, ANXA6, APLP2, APOA1, APOB, APOC3, APOE, APOH, ASGR1, ASGR2, ASNS, ATP1A1, ATP6AP2, ATRN, ATXN10, B2M, B4GAT1, BCAM, C3, C4A, CADM1, CD276, CD46, CD74, CDH2, CES2, CLPTM1, CLU, CNIH1, COL18A1, COPB2, COQ8A, CORO2A, CPD, CRYL1, CTSD, CYP27A1, CYP2W1, CYP4F12, CYP51A1, DAG1, DBI, DHRS2, DPEP1, DPYSL2, DUSP9, ECE1, ECI2, EHD1, ENO2, EPHX1, EPPK1, F11R, F2, FADS2, FAM169A, FASN, FBXO2, FCGRT, FGFR4, FN1, FN3K, FRAS1, GALK1, GALM, GANAB, GCHFR, GLB1, GLDC, GLG1, GLT8D1, GLYR1, GPC3, GPI, GPRC5C, GRN, HLA-A, HLA-C, HMOX1, HSPG2, IDH1, IGF2, IGSF1, ITGA6, ITIH2, ITM2B, JUP, KDELR1, LAMA5, LAMC1, LAPTM4A, LRP1, LSS, MAOA, MARCKS, MCFD2, MINPP1, MSH6, MTTP, MVK, NEU1, NID1, NSDHL, NT5E, NUDT16L1, OAT, OS9, PAH, PBXIP1, PDCD4, PDPR, PDZK1, PEG10, PEPD, PFKL, PGM1, PHGDH, PKLR, PKM, PLOD1, PLOD2, PLPP3 (PMID 39638853)
- PLS3, PLXNB2, PRDX2, PRXL2A, PSAP, PSAT1, PSEN1, PSPH, PTK7, PTPRK, QPRT, RBM4B, RELN, RHOA, RRBP1, SCD, SEC24A, SEL1L, SERINC1, SERPINA1, SERPINF1, SFXN3, SHPK, SLC11A2, SLC1A4, SLC1A5, SLC29A1, SLC2A1, SLC33A1, SLC38A3, SLC39A4, SLC3A2, SLC44A1, SORT1, SPTLC3, ST6GAL1, SULT1A1, SULT2A1, SUN2, TCEA3, TF, TFRC, TGFBR2, TGFBR3, TKFC, TM9SF2, TM9SF4, TMT1A, TMT1B, TNS3, TTR, UGT2A2, UGT2A3, VASN, VIL1, WFS1 (PMID 39638853)
- ACSL4, ATP5F1C, ATP5PD, ATP6V1A, ATP6V1B2, ATP6V1D, ATP6V1G1, ATP6V1H, COX5B, CTNNA1, CYC1, DNAJA1, EGFR, FDFT1, FDPS, GABPA, HSPA1L, IFITM3, LGALS3BP, LIPA, MMUT, MZF1, NDUFB7, NDUFB8, NDUFB9, NDUFS4, NDUFS5, NDUFS7, NDUFV3, SDC1, SPRR1A, TFCP2L1, TMBIM6, TOMM22, TOMM40, TOMM70, TP53, UQCRC1, UQCRFS1, ZNF354C (PMID 33890134)
- GCLC, GPX4, NQO1, SLC7A11 (PMID 39147090)
- CASP3, CASP9, CYCS (PMID 22269384)
- ALB (PMID 28935499)
- BCL2 (PMID 17166419)
- CLDN1 (PMID 28865950)
- CLDN4 (PMID 19289138)
- TAP1 (PMID 15766417)

Deoxynivalenol results in decreased expression of mRNA:
- ABCC3, ACAN, ADIRF, ALDH3B1, ALPK2, AMIGO2, ANGPTL7, ANKRD37, ANPEP, ASNS, ATP10A, ATP8B2, BST1, CBS, CD248, CDH13, CERCAM, CGREF1, CHN1, CLIC3, CNPY2, COL15A1, COL4A1, COL5A1, COL6A2, CORO2B, CRELD1, CTHRC1, CTSO, CYTL1, DDIT4, DEPTOR, ECM1, EMC10, EMILIN1, ENG, F3, FABP3, FABP4, FMOD, FN1, FUCA1, GALNT1, GLDN, GREM1, HAPLN1, ID1, IGFBP6, ITGA10, ITGBL1, ITIH5, KDELR3, LAMB1, LOXL3, LSP1, LTBP2, MALL, MAPK12, MKNK2, MRAP2, MTHFD2, NAGLU, NANOS1, NTRK2, P4HA3, PCK2, PCOLCE, PCYOX1L, PHGDH, PLPP5, PODNL1, PRELP, PROS1, PSAT1, RAMP1, RBM3, RGS4, RGS5, RNASET2, RPL22L1, RPL31, RPS29, S100A4, SERPINA3, SERPINE2, SFT2D2, SLC1A5, SLC25A6, SLC7A11, SPTLC2, SULF1, SYBU, TIMP3, TM9SF3, TRIB3, VCAN, WARS1, WFDC1, WIPI1 (PMID 31863870)
- AK7, ATP1A1-AS1, B3GALT4, CACNG6, FUT1, KCNMB4, KLHL30, LMO2, MEIS3, MYO5C, PRR5L, SCARA5, SEMA3A, SHOX, SRP14-DT, TLR1, VLDLR-AS1 (PMID 26763390)
- CYP1B1, IL1B, IL6, SOD2 (PMID 20702593)
- DUSP6, FNBP1, RPL27A, TNFSF9 (PMID 24247028)
- GCLC, GPX4, NFE2L2, NQO1 (PMID 37419272)
- BAX, BCL2, BID (PMID 22269384)
- CYP19A1, HMGCR, NR5A1 (PMID 22982764)
- FABP6, SLC10A2, SLC51A (PMID 35224661)
- ALOX12, NCOA4 (PMID 39983889)
- CEBPA, TF (PMID 28935499)
- ERN1, HSPA5 (PMID 20682335)
- ALB (PMID 28865950)
- BCL2L1 (PMID 22846391)
- HMOX1 (PMID 24355168)
- TAP1 (PMID 15766417)

Deoxynivalenol results in increased phosphorylation of protein:
- HCK, MAP2K6, MAP3K5 (PMID 20181660)
- AKT1, MAPK8 (PMID 37705238)
- CHUK, MAPK9 (PMID 20633634)
- MAPK1, MAPK3 (PMID 17707346)
- EIF2A (PMID 20682335)
- ESR1 (PMID 35588983)
- SP1 (PMID 19438726)
- TOMM20 (PMID 33890134)

Deoxynivalenol results in increased activity of protein:
- CASP3, TP53 (PMID 19664677)
- CASP9, CYCS (PMID 22269384)
- CASP7 (PMID 27757495)
- NFE2L2 (PMID 30244016)
- RELA (PMID 18599499)

Deoxynivalenol affects the expression of mRNA:
- TFF1, TFF2, TFF3 (PMID 30854615)
- IFNG, IL2 (PMID 17166736)
- CYP3A4 (PMID 28865950)
- EIF2S2 (PMID 24247028)

Deoxynivalenol results in decreased activity of protein:
- AR, PPARG, THRB (PMID 27481073)
- MAPK8, MAPK9 (PMID 20708668)
- CAT (PMID 37705238)

Deoxynivalenol affects the localization of protein:
- KLF4, TOMM20 (PMID 33890134)
- OCLN, TJP1 (PMID 24568843)
- NFATC1 (PMID 22846391)
- RELA (PMID 20347963)

Deoxynivalenol results in increased secretion of protein:
- IL1B, IL6, TNF (PMID 33170220)
- CXCL8 (PMID 20633634)

Deoxynivalenol results in decreased phosphorylation of protein:
- AJUBA, MICALL1, YAP1 (PMID 33890134)

Deoxynivalenol results in decreased degradation of mRNA:
- ATF3 (PMID 19101521)
- CDKN1A (PMID 18006205)
- CXCL8 (PMID 18485432)

Deoxynivalenol results in decreased secretion of protein:
- TFF1, TFF2, TFF3 (PMID 30854615)

Deoxynivalenol affects the expression of protein:
- KLF4, SP1 (PMID 33890134)

Deoxynivalenol results in decreased degradation of protein:
- ATF3 (PMID 19101521)

Deoxynivalenol results in increased expression of protein alternative form:
- ATF3 (PMID 30286430)

Deoxynivalenol results in increased cleavage of protein:
- CASP3 (PMID 37705238)

Deoxynivalenol results in increased secretion of mRNA:
- CXCL8 (PMID 37315771)

Deoxynivalenol analog results in increased activity of protein:
- NFE2L2 (PMID 30244016)

Deoxynivalenol results in increased degradation of protein:
- NFKBIA (PMID 18485432)

Interactions in context:
- ABCB1 protein results in decreased susceptibility to deoxynivalenol (PMID 29174985)
- deoxynivalenol inhibits the reaction [valspodar inhibits the reaction [ABCB1 protein results in increased export of calcein AM]] (PMID 29174985)
- [Zearalenone co-treated with deoxynivalenol] results in decreased phosphorylation of AKT1 protein (PMID 35090964)
- [deoxynivalenol co-treated with Zearalenone] affects the expression of ALB mRNA (PMID 28865950)
- [deoxynivalenol co-treated with Zearalenone] results in decreased expression of ALB protein (PMID 28865950)
- [deoxynivalenol co-treated with Zearalenone] results in increased expression of ALB mRNA (PMID 28935499)
- [deoxynivalenol co-treated with Zearalenone] affects the expression of ALDOB mRNA (PMID 28865950)
- [deoxynivalenol co-treated with Zearalenone] results in increased expression of ALDOB mRNA (PMID 28935499)
- deoxynivalenol results in decreased expression of and results in decreased activity of ALPI protein (PMID 20362602)
- [15-acetyldeoxynivalenol co-treated with 3-acetyldeoxynivalenol co-treated with deoxynivalenol co-treated with zearalenol co-treated with Zearalenone] results in decreased activity of AR protein (PMID 27481073)
- [15-acetyldeoxynivalenol co-treated with 3-acetyldeoxynivalenol co-treated with deoxynivalenol] results in decreased activity of AR protein (PMID 27481073)
- [Acetylmuramyl-Alanyl-Isoglutamine binds to and results in increased activity of NOD2 protein] promotes the reaction [deoxynivalenol results in increased expression of ATF3 mRNA] (PMID 22003189)
- [[[Acetylmuramyl-Alanyl-Isoglutamine binds to and results in increased activity of NOD2 protein] which affects the localization of ELAVL1 protein] which co-treated with deoxynivalenol] promotes the reaction [[ELAVL1 protein binds to ATF3 3' UTR] which results in increased stability of ATF3 mRNA] (PMID 22003189, 22003189)
- [[Acetylmuramyl-Alanyl-Isoglutamine binds to and results in increased activity of NOD2 protein] which co-treated with deoxynivalenol] results in increased stability of ATF3 mRNA (PMID 22003189)
- ATF3 protein affects the reaction [[[Acetylmuramyl-Alanyl-Isoglutamine binds to and results in increased activity of NOD2 protein] which co-treated with deoxynivalenol] affects the phosphorylation of RELA protein] (PMID 22003189)
- ATF3 protein affects the reaction [deoxynivalenol results in increased expression of EGR1 protein] (PMID 30286430)
- ATF3 protein results in increased susceptibility to deoxynivalenol (PMID 19101521)
- EP300 protein affects the reaction [deoxynivalenol results in increased expression of ATF3 protein alternative form] (PMID 30286430)
- KAT2A protein affects the reaction [deoxynivalenol results in increased expression of ATF3 protein alternative form] (PMID 30286430)
- KAT2B protein affects the reaction [deoxynivalenol results in increased expression of ATF3 protein alternative form] (PMID 30286430)
- N-(4-methoxybenzyl)-N'-(5-nitro-1,3-thiazol-2-yl)urea inhibits the reaction [deoxynivalenol results in decreased degradation of ATF3 protein] (PMID 19101521)
- SB 203580 inhibits the reaction [deoxynivalenol results in decreased degradation of ATF3 mRNA] (PMID 19101521)
- SB 203580 inhibits the reaction [deoxynivalenol results in decreased degradation of ATF3 protein] (PMID 19101521)
- Ascorbic Acid inhibits the reaction [deoxynivalenol results in increased expression of BAX protein] (PMID 17166419)
- [Zearalenone co-treated with deoxynivalenol] results in increased expression of BAX mRNA (PMID 35090964)
- [Zearalenone co-treated with deoxynivalenol] results in increased expression of BAX protein (PMID 35090964)
- Ascorbic Acid inhibits the reaction [deoxynivalenol results in decreased expression of BCL2 protein] (PMID 17166419)
- Aflatoxin B1 promotes the reaction [deoxynivalenol results in increased expression of CASP3 mRNA] (PMID 30668976)
- Ascorbic Acid inhibits the reaction [deoxynivalenol results in increased expression of CASP3 protein] (PMID 17166419)
- benzoylcarbonyl-aspartyl-glutamyl-valyl-aspartyl-fluoromethyl ketone inhibits the reaction [deoxynivalenol results in decreased expression of and results in increased cleavage of CASP3 protein] (PMID 35925383)
- benzyloxycarbonylvalyl-alanyl-aspartyl fluoromethyl ketone inhibits the reaction [deoxynivalenol results in decreased expression of and results in increased cleavage of CASP3 protein] (PMID 35925383)
- deoxynivalenol results in decreased expression of and results in increased cleavage of CASP3 protein (PMID 35925383)
- [Zearalenone co-treated with Aflatoxin B1] promotes the reaction [deoxynivalenol results in increased expression of CASP3 mRNA] (PMID 30668976)
- [Zearalenone co-treated with deoxynivalenol] results in increased expression of CASP3 protein (PMID 35090964)
- [Aflatoxin B1 co-treated with deoxynivalenol] promotes the reaction [Zearalenone results in increased expression of CASP8 mRNA] (PMID 30668976)
- [Aflatoxin B1 co-treated with deoxynivalenol] results in increased expression of CASP8 mRNA (PMID 30668976)
- [Zearalenone co-treated with Aflatoxin B1] promotes the reaction [deoxynivalenol results in increased expression of CASP8 mRNA] (PMID 30668976)
- [Zearalenone co-treated with deoxynivalenol] promotes the reaction [Aflatoxin B1 results in increased expression of CASP8 mRNA] (PMID 30668976)
- Zearalenone promotes the reaction [[Aflatoxin B1 co-treated with deoxynivalenol] results in increased expression of CASP8 mRNA] (PMID 30668976)
- Zearalenone promotes the reaction [[Aflatoxin B1 co-treated with deoxynivalenol] results in increased expression of CASP9 mRNA] (PMID 30668976)
- Lutein inhibits the reaction [deoxynivalenol results in increased expression of CAT protein] (PMID 20347963)
- 2-(4-morpholinyl)-8-phenyl-4H-1-benzopyran-4-one inhibits the reaction [deoxynivalenol results in increased expression of CCNB1 mRNA] (PMID 34677630)
- deoxynivalenol inhibits the reaction [IFNG protein results in increased expression of CD14 protein] (PMID 19549553)
- 2-(4-morpholinyl)-8-phenyl-4H-1-benzopyran-4-one inhibits the reaction [deoxynivalenol results in increased expression of CDK1 mRNA] (PMID 34677630)
- 2-(4-morpholinyl)-8-phenyl-4H-1-benzopyran-4-one inhibits the reaction [deoxynivalenol results in increased expression of CDKN1A mRNA] (PMID 34677630)
- EGR1 protein affects the reaction [deoxynivalenol results in increased expression of CDKN1A protein] (PMID 30286430)
- U 0126 inhibits the reaction [deoxynivalenol results in decreased degradation of CDKN1A mRNA] (PMID 18006205)
- [deoxynivalenol co-treated with Zearalenone] results in decreased expression of CEBPA mRNA (PMID 28865950)
- [deoxynivalenol co-treated with Zearalenone] results in decreased expression of CLDN1 mRNA (PMID 28935499)
- [deoxynivalenol co-treated with Zearalenone] results in decreased expression of CLDN1 protein (PMID 28865950)
- deoxynivalenol results in decreased expression of and affects the localization of CLDN1 protein (PMID 24568843)
- deoxynivalenol results in decreased expression of and affects the localization of CLDN3 protein (PMID 24568843)
- deoxynivalenol results in decreased expression of and affects the localization of CLDN4 protein (PMID 24568843)
- [Acetylmuramyl-Alanyl-Isoglutamine binds to and results in increased activity of NOD2 protein] promotes the reaction [deoxynivalenol results in increased expression of CXCL1 mRNA] (PMID 22003189)
- [[Acetylmuramyl-Alanyl-Isoglutamine binds to and results in increased activity of NOD2 protein] which co-treated with deoxynivalenol] results in increased stability of CXCL1 mRNA (PMID 22003189)
- ELAVL1 protein affects the reaction [[[Acetylmuramyl-Alanyl-Isoglutamine binds to and results in increased activity of NOD2 protein] which co-treated with deoxynivalenol] results in increased stability of CXCL1 mRNA] (PMID 22003189)
- 15-deoxy-delta(12,14)-prostaglandin J2 inhibits the reaction [deoxynivalenol results in decreased degradation of CXCL8 mRNA] (PMID 18485432)
- 2-(2-amino-3-methoxyphenyl)-4H-1-benzopyran-4-one inhibits the reaction [deoxynivalenol results in increased secretion of CXCL8 protein] (PMID 20633634)
- 2-Aminopurine inhibits the reaction [deoxynivalenol results in increased expression of CXCL8 mRNA] (PMID 18599499)
- 2-Aminopurine inhibits the reaction [deoxynivalenol results in increased expression of CXCL8 protein] (PMID 18599499)
- 2-chloro-5-nitrobenzanilide promotes the reaction [deoxynivalenol results in decreased degradation of CXCL8 mRNA] (PMID 18485432)
- [Acetylmuramyl-Alanyl-Isoglutamine binds to and results in increased activity of NOD2 protein] promotes the reaction [deoxynivalenol results in increased expression of CXCL8 mRNA] (PMID 22003189)
- [[Acetylmuramyl-Alanyl-Isoglutamine binds to and results in increased activity of NOD2 protein] which co-treated with deoxynivalenol] results in increased stability of CXCL8 mRNA (PMID 22003189)
- Adenine inhibits the reaction [deoxynivalenol results in increased expression of CXCL8 protein] (PMID 18308354)
- AG 1879 inhibits the reaction [deoxynivalenol results in increased expression of CXCL8 protein] (PMID 20181660)
- cereulide inhibits the reaction [deoxynivalenol results in increased expression of CXCL8 mRNA] (PMID 32065293)
- cereulide inhibits the reaction [deoxynivalenol results in increased secretion of CXCL8 protein] (PMID 32065293)
- Cycloheximide inhibits the reaction [deoxynivalenol results in increased expression of CXCL8 protein] (PMID 18308354)
- Dactinomycin inhibits the reaction [deoxynivalenol results in increased expression of CXCL8 protein] (PMID 18308354)
- deoxynivalenol inhibits the reaction [IL1B protein results in increased expression of CXCL8 protein] (PMID 18308354)
- deoxynivalenol inhibits the reaction [NFKB2 protein binds to CXCL8 promoter] (PMID 17636245)
- deoxynivalenol promotes the reaction [3-aminopyridine-2-carboxaldehyde thiosemicarbazone results in increased secretion of CXCL8 protein] (PMID 39725263)
- deoxynivalenol promotes the reaction [Oxaliplatin results in increased secretion of CXCL8 protein] (PMID 39725263)
- deoxynivalenol promotes the reaction [RELA protein binds to CXCL8 promoter] (PMID 17636245)
- [deoxynivalenol results in increased expression of EGR1 protein] which results in increased expression of CXCL8 protein (PMID 17707346)
- [deoxynivalenol results in increased expression of ELAVL1 protein] which results in decreased degradation of CXCL8 mRNA (PMID 19591856)
- [deoxynivalenol results in increased phosphorylation of MAPK1 protein] which results in increased expression of CXCL8 protein (PMID 17707346)
- [deoxynivalenol results in increased phosphorylation of MAPK3 protein] which results in increased expression of CXCL8 protein (PMID 17707346)
- EIF2AK2 protein affects the reaction [deoxynivalenol results in increased expression of CXCL8 mRNA] (PMID 18599499)
- ELAVL1 protein affects the reaction [[[Acetylmuramyl-Alanyl-Isoglutamine binds to and results in increased activity of NOD2 protein] which co-treated with deoxynivalenol] results in increased stability of CXCL8 mRNA] (PMID 22003189)
- ELAVL1 protein affects the reaction [deoxynivalenol results in increased expression of CXCL8 mRNA] (PMID 19591856)
- ELAVL1 protein affects the reaction [deoxynivalenol results in increased expression of CXCL8 protein] (PMID 19591856)
